Subunit: UBA52 (part 2 of 2)
Organism: Homo sapiens

Complexes listed under this subunit:
RPS17, RPSA, EEF2, RPS2, RPL35A, RPL7, RPL17, RPS3, RPL13, RPL9, RPL22, RPL4, RPS19, RPL3, RPL13A, RPS27, RPL35, RPL27A, RPL5, RPL21, RPL28, RPS9, RPS5, RPS10, RPL29, RPL34, RPL14, RPS20, RPS3A, RPL26, RPL15, RPL27, RPL37A, RPL37, RPS7, RPS8, RPS15A, RPS16, RPS14, RPS23, RPS18, RPS29, RPS13, RPS11, RPL7A, RPS4X, RPL23A, RPS6, RPL23, RPS15, RPS24, RPS25, RPS26, RPS28, FAU, RPL30, RPL39, RPL31, RPL32, RPL11, RPL8, RPL41, UBA52, RPL38, RPS21, RACK1, RPL24, RPL36A, RPL19, RPL18A, RPL6, RPL18, SERBP1, RPL10L, RPL36 [PDB; PDB:8y0x]
RPS17, RPSA, RPS2, RPL35A, RPL7, RPL17, RPS3, RPL13, RPL9, RPL22, RPL4, RPS19, RPL3, RPL13A, RPS27, RPL35, RPL27A, RPL5, RPL21, RPL28, RPS9, RPS5, RPS10, RPL29, RPL34, RPL14, RPS20, RPS3A, RPL26, RPL15, RPL27, RPL37A, RPL37, RPS7, RPS8, RPS15A, RPS16, RPS14, RPS23, RPS18, RPS29, RPS13, RPS11, RPL7A, RPS4X, RPL23A, RPS6, RPL23, RPS15, RPS24, RPS25, RPS26, RPS28, FAU, RPL30, RPL39, RPL31, RPL10A, RPL32, RPL11, RPL8, RPL41, RPS27A, UBA52, RPL38, RPS21, RACK1, RPL24, RPL36A, RPL19, RPL18A, RPL6, RPL18, RPL10L, RPL36 [PDB; PDB:4ug0]
RPS17, RPSA, RPS2, RPL35A, RPL7, RPL17, RPS3, RPS12, RPL13, RPL9, RPL22, RPL4, RPS19, RPL3, RPL13A, RPS27, RPL35, RPL27A, RPL5, RPL21, RPL28, RPS9, RPS5, RPS10, RPL29, RPL34, RPL14, RPS20, RPS3A, RPL26, RPL15, RPL27, RPL37A, RPL37, RPS7, RPS8, RPS15A, RPS16, RPS14, RPS23, RPS18, RPS29, RPS13, RPS11, RPL7A, RPS4X, RPL23A, RPS6, RPL23, RPS15, RPS24, RPS25, RPS26, RPS28, FAU, RPL30, RPL39, RPL31, RPL10A, RPL32, RPL11, RPL8, RPS27A, UBA52, RPL38, RPS21, RACK1, RPL24, RPL36A, RPL19, RPL18A, RPL6, RPL18, RPL10L, RPL36 [PDB; PDB:5t2c]
RPS17, RPSA, RPS2, RPL35A, RPL7, RPL17, RPS3, RPS12, RPL13, RPL9, RPL22, RPL4, RPS19, RPL3, RPL13A, RPS27, RPL35, RPL27A, RPL5, RPL21, RPL28, RPS9, RPS5, RPS10, RPL29, RPL34, RPL14, RPS20, RPS3A, RPL26, RPL15, RPL27, RPL37A, RPL37, RPS7, RPS8, RPS15A, RPS16, RPS14, RPS23, RPS18, RPS29, RPS13, RPS11, RPL7A, ETF1, RPS4X, RPL23A, RPS6, RPL23, RPS15, RPS24, RPS25, RPS26, RPS28, FAU, RPL30, RPL39, RPL31, RPL32, RPL11, RPL8, RPL41, RPS27A, UBA52, RPL38, RPS21, RACK1, RPL24, RPL36A, RPL19, RPL18A, RPL6, RPL18, RPL10L, RPL36 [PDB; PDB:6ip8]
CNOT3, RPS17, RPSA, RPS2, RPL35A, RPL7, RPL17, RPS3, RPS12, RPL13, RPL10, RPL9, RPL22, RPL4, RPS19, RPL3, RPL13A, RPS27, RPL35, RPL27A, RPL5, RPL21, RPL28, RPS9, RPS5, RPS10, RPL29, RPL34, RPL14, RPS20, RPS3A, RPL26, RPL15, RPL27, RPL37A, RPL37, RPS7, RPS8, RPS15A, RPS16, RPS14, RPS23, RPS18, RPS29, RPS13, RPS11, RPL7A, RPS4X, RPL23A, RPS6, RPL23, RPS15, RPS24, RPS25, RPS26, RPS28, FAU, RPL30, RPL39, RPL31, RPL32, RPL11, RPL8, RPL41, RPS27A, UBA52, RPL38, RPS21, RACK1, RPL24, RPL36A, RPL19, RPL18A, RPL6, RPL18, RPL36 [PDB; PDB:9c3h]
RPS17, RPSA, RPS2, RPL35A, RPL7, RPL17, RPS4Y1, RPS3, RPS12, RPL13, RPL10, RPL9, RPL22, RPL4, RPS19, RPL3, RPL13A, RPS27, RPL35, RPL27A, RPL5, RPL21, RPL28, RPS9, RPS5, RPS10, RPL29, RPL34, RPL14, RPS20, RPS3A, RPL26, RPL15, RPL27, RPL37A, RPL37, RPS7, RPS8, RPS15A, RPS16, RPS14, RPS23, RPS18, RPS29, RPS13, RPS11, RPL7A, RPL23A, RPS6, RPL23, RPS15, RPS24, RPS25, RPS26, RPS28, FAU, RPL30, RPL39, RPL31, RPL32, RPL11, RPL8, RPL41, RPS27A, UBA52, RPL38, RPS21, RACK1, RPL24, RPL36A, RPL19, RPL18A, RPL6, RPL18, PCSK9, RPL36 [PDB; PDB:6olz]
E9PR30, RPS17, RPSA, RPS2, RPL35A, RPL7, RPL17, RPS3, RPS12, RPL13, RPL9, RPL4, RPS19, RPL3, RPL13A, RPS27, RPL35, RPL27A, RPL5, RPL21, RPL28, RPS9, RPS5, RPS10, RPL29, RPL34, RPL14, RPS20, RPS3A, RPL26, RPL15, RPL27, RPL37A, RPL37, RPS7, RPS8, RPS15A, RPS16, RPS14, RPS23, RPS18, RPS29, RPS13, RPS11, RPL7A, ETF1, RPS4X, RPL23A, RPS6, RPL23, RPS15, RPS24, RPS25, RPS26, RPS28, RPL30, RPL39, RPL31, RPL32, RPL11, RPL8, RPL41, RPS27A, UBA52, RPL38, RPS21, RACK1, RPL24, RPL36A, RPL19, RPL18A, RPL6, RPL18, Q7Z4W8, RPL10L, RPL36 [PDB; PDB:6xa1]
RPLP0, RPS17, RPSA, RPS2, RPL35A, RPL7, RPL17, RPS3, RPS12, RPL13, RPL10, RPL12, RPL9, RPL22, RPL4, RPS19, RPL3, RPL13A, RPS27, RPL35, RPL27A, RPL5, RPL21, RPL28, RPS9, RPS5, RPS10, RPL29, RPL34, RPL14, RPS20, RPS3A, RPL26, RPL15, RPL27, RPL37A, RPL37, RPS7, RPS8, RPS15A, RPS16, RPS14, RPS23, RPS18, RPS29, RPS13, RPS11, RPL7A, RPS4X, RPL23A, RPS6, RPL23, RPS15, RPS24, RPS25, RPS26, RPS28, FAU, RPL30, RPL39, RPL31, RPL32, RPL11, RPL8, RPL41, RPS27A, UBA52, RPL38, RPS21, RACK1, RPL24, RPL36A, RPL19, RPL18A, RPL6, RPL18, RPL36 [PDB; PDB:8yoo]
RPS17, RPSA, EEF2, RPS2, RPL35A, RPL7, RPL17, RPS3, RPL13, RPL9, RPL22, RPL4, RPS19, RPL3, RPL13A, RPS27, RPL35, RPL27A, RPL5, RPL21, RPL28, RPS9, RPS5, RPS10, RPL29, RPL34, RPL14, RPS20, RPS3A, RPL26, RPL15, RPL27, RPL37A, RPL37, RPS7, RPS8, RPS15A, RPS16, RPS14, RPS23, RPS18, RPS29, RPS13, RPS11, RPL7A, RPS4X, RPL23A, RPS6, RPL23, RPS15, RPS24, RPS25, RPS26, RPS28, FAU, RPL30, RPL39, RPL31, RPL10A, RPL32, RPL11, RPL8, RPL41, UBA52, RPL38, RPS21, EIF5A, RACK1, RPL24, RPL36A, RPL19, RPL18A, RPL6, RPL18, SERBP1, RPL10L, RPL36 [PDB; PDB:8y0w]
RPS17, RPSA, CDH1, RPS2, RPL35A, RPL7, RPL17, RPS3, RPS12, RPL13, RPL10, RPL9, RPL22, RPL4, RPS19, RPL3, RPL13A, RPS27, RPL35, RPL27A, RPL5, RPL21, RPL28, RPS9, RPS5, RPS10, RPL29, RPL34, RPL14, RPS20, RPS3A, RPL26, RPL15, RPL27, RPL37A, RPL37, RPS7, RPS8, RPS15A, RPS16, RPS14, RPS23, RPS18, RPS29, RPS13, RPS11, RPL7A, RPS4X, RPL23A, RPS6, RPL23, RPS15, RPS24, RPS25, RPS26, RPS28, FAU, RPL30, RPL39, RPL31, RPL32, RPL11, RPL8, RPL41, RPS27A, UBA52, RPL38, RPS21, RACK1, RPL24, RPL36A, RPL19, RPL18A, RPL6, RPL18, RPL36 [PDB; PDB:6ole, PDB:6olf]
RPS17, RPSA, RPS2, RPL35A, RPL7, RPL17, RPS3, RPS12, RPL13, RPL10, RPL9, RPL22, RPL4, RPS19, RPL3, RPL13A, RPS27, RPL35, RPL27A, RPL5, RPL21, RPL28, RPS9, RPS5, RPS10, RPL29, RPL34, RPL14, RPS20, RPS3A, RPL26, RPL15, RPL27, RPL37A, RPL37, RPS7, RPS8, RPS15A, RPS16, RPS14, RPS23, RPS18, RPS29, RPS13, RPS11, RPL7A, RPS4X, RPL23A, RPS6, RPL23, RPS15, RPS24, RPS25, RPS26, RPS28, FAU, RPL30, RPL39, RPL31, RPL32, RPL11, RPL8, RPL41, RPS27A, UBA52, RPL38, RPS21, RACK1, RPL24, RPL36A, RPL19, RPL18A, RPL6, RPL18, PCSK9, RPL36 [PDB; PDB:6om7, PDB:6om0]
RPLP0, RPS17, RPSA, RPS2, RPL35A, RPL7, RPL17, RPS3, RPS12, RPL13, RPL10, RPL12, RPL9, RPL22, RPL4, RPS19, RPL3, RPL13A, RPS27, RPL35, RPL27A, RPL5, RPL21, RPL28, RPS9, RPS5, RPS10, RPL29, RPL34, RPL14, RPS20, RPS3A, RPL26, RPL15, RPL27, RPL37A, RPL37, RPS7, RPS8, RPS15A, RPS16, RPS14, RPS23, RPS18, RPS29, RPS13, RPS11, RPL7A, RPS4X, RPL23A, RPS6, RPL23, RPS15, RPS24, RPS25, RPS26, RPS28, FAU, RPL30, RPL39, RPL31, RPL10A, RPL32, RPL11, RPL8, RPL41, RPS27A, UBA52, RPL38, RPS21, RACK1, RPL24, RPL36A, RPL19, RPL18A, RPL6, RPL18, RPL36 [PDB; PDB:8yop]
RPLP0, RPS17, RPSA, RPS2, RPL35A, RPL7, RPL17, RPS4Y1, RPS3, RPS12, RPL13, RPL10, RPL12, RPL9, RPL22, RPL4, RPS19, RPL3, RPL13A, RPS27, RPL35, RPL27A, RPL5, RPL21, RPL28, RPS9, RPS5, RPS10, RPL29, RPL34, RPL14, RPS20, RPS3A, RPL26, RPL15, RPL27, RPL37A, RPL37, RPS7, RPS8, RPS15A, RPS16, RPS14, RPS23, RPS18, RPS29, RPS13, RPS11, RPL7A, RPL23A, RPS6, RPL23, RPS15, RPS24, RPS25, RPS26, RPS28, FAU, RPL30, RPL39, RPL31, RPL10A, RPL32, RPL11, RPL8, RPL41, RPS27A, UBA52, RPL38, RPS21, RACK1, RPL24, RPL36A, RPL19, RPL18A, RPL6, RPL18, RPL36 [PDB; PDB:5aj0]
RPLP0, RPS17, RPSA, RPS2, RPL35A, RPL7, RPL17, RPS3, RPS12, RPL13, RPL12, RPL9, RPL22, RPL4, RPS19, RPL3, RPL13A, RPS27, RPL35, RPL27A, RPL5, RPL21, RPL28, RPS9, RPS5, RPS10, RPL34, RPL14, RPS20, RPS3A, RPL26, RPL15, RPL27, RPL37A, RPL37, RPS7, RPS8, RPS15A, RPS16, RPS14, RPS23, RPS18, RPS29, RPS13, RPS11, RPL7A, RPS4X, RPL23A, RPS6, RPL23, RPS15, RPS24, RPS25, RPS26, RPS28, FAU, RPL30, RPL39, RPL31, RPL10A, RPL32, RPL11, RPL8, RPL41, RPS27A, UBA52, RPL38, RPS21, RACK1, EEF1A1, RPL24, RPL36A, RPL19, RPL18A, RPL6, RPL18, RPL10L, RPL36 [PDB; PDB:9azs]
J3KQN4, RPS17, RPSA, RPS2, RPL35A, RPL7, RPL17, RPS3, RPS12, RPL13, RPL9, RPL22, RPL4, RPS19, RPL3, RPL13A, RPS27, RPL35, RPL27A, RPL5, RPL21, RPL28, RPS9, RPS5, RPS10, RPL29, RPL34, RPL14, RPS20, RPS3A, RPL26, RPL15, RPL27, RPL37A, RPL37, RPS7, RPS8, RPS15A, RPS16, RPS14, RPS23, RPS18, RPS29, RPS13, RPS11, RPL7A, RPS4X, RPL23A, RPS6, RPL23, RPS15, RPS24, RPS25, RPS26, RPS28, FAU, RPL30, RPL39, RPL31, RPL10A, RPL32, RPL11, RPL8, RPL41, RPS27A, UBA52, RPL38, RPS21, RACK1, RPL24, RPL19, RPL18A, RPL6, RPL18, CCDC124, RPL10L, PA2G4, RPL36 [PDB; PDB:6z6l]
RPS17, RPSA, RPS2, RPL35A, RPL7, RPL17, RPS3, RPL13, RPL9, RPL22, RPL4, RPS19, RPL3, RPL13A, RPS27, RPL35, RPL27A, RPL5, RPL21, RPL28, RPS9, RPS5, RPS10, RPL29, RPL34, RPL14, RPS20, RPS3A, RPL26, RPL15, RPL27, RPL37A, RPL37, RPS7, RPS8, RPS15A, RPS16, RPS14, RPS23, RPS18, RPS29, RPS13, RPS11, RPL7A, RPS4X, RPL23A, RPS6, RPL23, RPS15, RPS24, RPS25, RPS26, RPS28, FAU, RPL30, RPL39, RPL31, RPL32, RPL11, RPL8, RPL41, UBA52, RPL38, RPS21, RACK1, RPL24, RPL36A, RPL19, RPL18A, RPL6, RPL18, RPL10L, RPL36 [PDB; PDB:6y2l, PDB:8jdm, PDB:8jdj, PDB:8jdk, PDB:8jdl]
RPLP0, RPS17, RPSA, CDH1, RPS2, RPL35A, RPL7, RPL17, RPS4Y1, RPS3, RPS12, RPL13, RPL10, RPL12, RPL9, RPL22, RPL4, RPS19, RPL3, RPL13A, RPS27, RPL35, RPL27A, RPL5, RPL21, RPL28, RPS9, RPS5, RPS10, RPL29, RPL34, RPL14, RPS20, RPS3A, RPL26, RPL15, RPL27, RPL37A, RPL37, RPS7, RPS8, RPS15A, RPS16, RPS14, RPS23, RPS18, RPS29, RPS13, RPS11, RPL7A, RPL23A, RPS6, RPL23, RPS15, RPS24, RPS25, RPS26, RPS28, FAU, RPL30, RPL39, RPL31, RPL10A, RPL32, RPL11, RPL8, RPL41, RPS27A, UBA52, RPL38, RPS21, RACK1, RPL24, RPL36A, RPL19, RPL18A, RPL6, RPL18, RPL36 [PDB; PDB:6olg]
RPLP0, RPS17, RPSA, RPS2, RPL35A, RPL7, RPL17, RPS3, RPS12, RPL13, RPL10, RPL12, RPL9, RPL22, RPL4, RPS19, RPL3, RPL13A, RPS27, RPL35, RPL27A, RPL5, RPL21, RPL28, RPS9, RPS5, RPS10, RPL29, RPL34, RPL14, RPS20, RPS3A, RPL26, RPL15, RPL27, RPL37A, RPL37, RPS7, RPS8, RPS15A, RPS16, RPS14, RPS23, RPS18, RPS29, RPS13, RPS11, RPL7A, RPS4X, RPL23A, RPS6, RPL23, RPS15, RPS24, RPS25, RPS26, RPS28, FAU, RPL30, RPL39, RPL31, RPL32, RPL11, RPL8, RPL41, RPS27A, UBA52, RPL38, RPS21, RACK1, RPL24, RPL36A, RPL19, RPL18A, RPL6, RPL18, SERBP1, PA2G4, RPL36 [PDB; PDB:8xsz]
EDF1, RPLP0, RPS17, RPSA, RPS2, RPL35A, RPL7, RPL17, RPS3, RPS12, RPL13, RPL12, RPL9, RPL22, RPL4, RPS19, RPL3, RPL13A, RPS27, RPL35, RPL27A, RPL5, RPL21, RPL28, RPS9, RPS5, RPS10, RPL29, RPL34, RPL14, RPS20, RPS3A, RPL26, RPL15, RPL27, RPL37A, RPL37, RPS7, RPS8, RPS15A, RPS16, RPS14, RPS23, RPS18, RPS29, RPS13, RPS11, RPL7A, RPS4X, RPL23A, RPS6, RPL23, RPS15, RPS24, RPS25, RPS26, RPS28, FAU, RPL30, RPL39, RPL31, RPL10A, RPL32, RPL11, RPL8, RPL41, RPS27A, UBA52, RPL38, RPS21, RACK1, RPL24, RPL36A, RPL19, RPL18A, RPL6, RPL18, RPL10L, RPL36 [PDB; PDB:9azn]
RPLP0, RPS17, RPSA, EEF2, RPS2, RPL35A, RPL7, RPL17, RPS3, RPS12, RPL13, RPL12, RPL9, RPL22, RPL4, RPS19, RPL3, RPL13A, RPS27, RPL35, RPL27A, RPL5, RPL21, RPL28, RPS9, RPS5, RPS10, RPL29, RPL34, RPL14, RPS20, RPS3A, RPL26, RPL15, RPL27, RPL37A, RPL37, RPS7, RPS8, RPS15A, RPS16, RPS14, RPS23, RPS18, RPS29, RPS13, RPS11, RPL7A, RPS4X, RPL23A, RPS6, RPL23, RPS15, RPS24, RPS25, RPS26, RPS28, FAU, RPL30, RPL39, RPL31, RPL10A, RPL32, RPL11, RPL8, RPL41, RPS27A, UBA52, RPL38, RPS21, RACK1, RPL24, RPL36A, RPL19, RPL18A, RPL6, RPL18, RPL10L, RPL36 [PDB; PDB:9b11]
RPS17, RPSA, RPS2, RPL35A, RPL7, RPL17, RPS3, RPS12, RPL13, RPL9, RPL22, RPL4, RPS19, RPL3, RPL13A, RPS27, RPL35, RPL27A, RPL5, RPL21, RPL28, RPS9, RPS5, RPS10, RPL29, RPL34, RPL14, RPS20, RPS3A, RPL26, RPL15, RPL27, RPL37A, RPL37, RPS7, RPS8, RPS15A, RPS16, RPS14, RPS23, RPS18, RPS29, RPS13, RPS11, RPL7A, RPS4X, RPL23A, RPS6, RPL23, RPS15, RPS24, RPS25, RPS26, RPS28, FAU, RPL30, RPL39, RPL31, RPL32, RPL11, RPL8, RPL41, RPS27A, UBA52, RPL38, RPS21, RACK1, RPL24, RPL36A, RPL19, RPL18A, RPL6, RPL18, RPL10L, RPL36 [PDB; PDB:6y0g, PDB:8qoi, PDB:6ip6, PDB:6y57]
RPLP0, RPS17, RPSA, RPS2, RPL35A, RPL7, RPL17, RPS3, RPS12, RPL13, RPL12, RPL9, RPL22, RPL4, RPS19, RPL3, RPL13A, RPS27, RPL35, RPL27A, RPL5, RPL21, RPL28, RPS9, RPS5, RPS10, RPL29, RPL34, RPL14, RPS20, RPS3A, RPL26, RPL15, RPL27, RPL37A, RPL37, RPS7, RPS8, RPS15A, RPS16, RPS14, RPS23, RPS18, RPS29, RPS13, RPS11, RPL7A, RPS4X, RPL23A, RPS6, RPL23, RPS15, RPS24, RPS25, RPS26, RPS28, FAU, RPL30, RPL39, RPL31, RPL32, RPL11, RPL8, RPL41, RPS27A, UBA52, RPL38, RPS21, RACK1, EEF1A1, RPL24, RPL36A, RPL19, RPL18A, RPL6, RPL18, SERBP1, RPL10L, RPL36 [PDB; PDB:9azc]
RPLP0, RPS17, RPSA, RPS2, RPL35A, RPL7, RPL17, RPS3, RPS12, RPL13, RPL12, RPL9, RPL22, RPL4, RPS19, RPL3, RPL13A, RPS27, RPL35, RPL27A, RPL5, RPL21, RPL28, RPS9, RPS5, RPS10, RPL29, RPL34, RPL14, RPS20, RPS3A, RPL26, RPL15, RPL27, RPL37A, RPL37, RPS7, RPS8, RPS15A, RPS16, RPS14, RPS23, RPS18, RPS29, RPS13, RPS11, RPL7A, RPS4X, RPL23A, RPS6, RPL23, RPS15, RPS24, RPS25, RPS26, RPS28, FAU, RPL30, RPL39, RPL31, RPL10A, RPL32, RPL11, RPL8, RPL41, RPS27A, UBA52, RPL38, RPS21, RACK1, RPL24, RPL36A, RPL19, RPL18A, RPL6, RPL18, RPL10L, RPL36 [PDB; PDB:8uiy, PDB:8uiz]
RPLP0, RPS17, RPSA, EEF2, RPS2, RPL35A, RPL7, RPL17, RPS3, RPS12, RPL13, RPL12, RPL9, RPL22, RPL4, RPS19, RPL3, RPL13A, RPS27, RPL35, RPL27A, RPL5, RPL21, RPL28, RPS9, RPS5, RPS10, RPL29, RPL34, RPL14, RPS20, RPS3A, RPL26, RPL15, RPL27, RPL37A, RPL37, RPS7, RPS8, RPS15A, RPS16, RPS14, RPS23, RPS18, RPS29, RPS13, RPS11, RPL7A, RPS4X, RPL23A, RPS6, RPL23, RPS15, RPS24, RPS25, RPS26, RPS28, FAU, RPL30, RPL39, RPL31, RPL10A, RPL32, RPL11, RPL8, RPL41, RPS27A, UBA52, RPL38, RPS21, RACK1, RPL24, RPL36A, RPL19, RPL18A, RPL6, RPL18, SERBP1, RPL10L, RPL36 [PDB; PDB:8ukb]
RPLP0, RPSA, EEF2, RPS2, RPL35A, RPL7, RPL17, RPS3, RPS12, RPL13, RPL12, RPL9, RPL22, RPL4, RPS19, RPL3, RPL13A, RPS27, RPL35, RPL27A, RPL5, RPL21, RPL28, RPS9, RPS5, RPS10, RPL29, RPL34, RPL14, RPS20, RPS3A, RPL26, RPL15, RPL27, RPL37A, RPL37, RPS7, RPS8, RPS15A, RPS16, RPS14, RPS23, RPS18, RPS29, RPS13, RPS11, RPL7A, RPS4X, RPL23A, RPS6, RPS15, RPS24, RPS25, RPS26, RPS28, FAU, RPL30, RPL39, RPL31, RPL10A, RPL32, RPL11, RPL8, RPL41, RPS27A, UBA52, RPL38, RPS21, RACK1, RPL24, RPL36A, RPL19, RPL18A, RPL6, RPL18, SERBP1, RPL10L, Q9BTQ7, PA2G4, RPL36 [PDB; PDB:9b0g]
RPLP0, RPS17, RPSA, EEF2, RPS2, RPL35A, RPL7, RPL17, RPS3, RPS12, RPL13, RPL12, RPL9, RPL22, RPL4, RPS19, RPL3, RPL13A, RPS27, RPL35, RPL27A, RPL5, RPL21, RPL28, RPS9, RPS5, RPS10, RPL29, RPL34, RPL14, RPS20, RPS3A, RPL26, RPL15, RPL27, RPL37A, RPL37, RPS7, RPS8, RPS15A, RPS16, RPS14, RPS23, RPS18, RPS29, RPS13, RPS11, RPL7A, RPS4X, RPL23A, RPS6, RPL23, RPS15, RPS24, RPS25, RPS26, RPS28, FAU, RPL30, RPL39, RPL31, RPL10A, RPL32, RPL11, RPL8, RPL41, RPS27A, UBA52, RPL38, RPS21, RACK1, RPL24, RPL36A, RPL19, RPL18A, RPL6, RPL18, CCDC124, RPL10L, RPL36 [PDB; PDB:9b0j]
RPS17, RPSA, RPS2, RPL35A, RPL7, RPL17, RPS3, RPS12, RPL13, RPL9, RPL22, RPL4, RPS19, RPL3, RPL13A, RPS27, RPL35, RPL27A, RPL5, RPL21, RPL28, RPS9, RPS5, RPS10, RPL29, RPL34, RPL14, RPS20, RPS3A, RPL26, RPL15, RPL27, RPL37A, RPL37, RPS7, RPS8, RPS15A, RPS16, RPS14, RPS23, RPS18, RPS29, RPS13, RPS11, RPL7A, RPS4X, RPL23A, RPS6, RPL23, RPS15, RPS24, RPS25, RPS26, RPS28, FAU, RPL30, RPL39, RPL31, RPL10A, RPL32, RPL11, RPL8, RPL41, RPS27A, UBA52, RPL38, RPS21, RACK1, RPL24, RPL36A, RPL19, RPL18A, RPL6, RPL18, RPL10L, RPL36 [PDB; PDB:8ifd, PDB:6qzp, PDB:8ife, PDB:6ip5]
RPS17, RPSA, EEF2, RPS2, RPL35A, RPL7, RPL17, RPS3, RPS12, RPL13, RPL9, RPL22, RPL4, RPS19, RPL3, RPL13A, RPS27, RPL35, RPL27A, RPL5, RPL21, RPL28, RPS9, RPS5, RPS10, RPL29, RPL34, RPL14, RPS20, RPS3A, RPL26, RPL15, RPL27, RPL37A, RPL37, RPS7, RPS8, RPS15A, RPS16, RPS14, RPS23, RPS18, RPS29, RPS13, RPS11, RPL7A, RPS4X, RPL23A, RPS6, RPL23, RPS15, RPS24, RPS25, RPS26, RPS28, FAU, RPL30, RPL39, RPL31, RPL10A, RPL32, RPL11, RPL8, RPL41, RPS27A, UBA52, RPL38, RPS21, RACK1, RPL24, RPL36A, RPL19, RPL18A, RPL6, RPL18, SERBP1, RPL10L, PA2G4, RPL36 [PDB; PDB:6z6m, PDB:6z6n]
RPLP0, RPS17, RPSA, RPS2, RPL35A, RPL7, RPL17, RPS3, RPS12, RPL13, RPL12, RPL9, RPL22, RPL4, RPS19, RPL3, RPL13A, RPS27, RPL35, RPL27A, RPL5, RPL21, RPL28, RPS9, RPS5, RPS10, RPL29, RPL34, RPL14, RPS20, RPS3A, RPL26, RPL15, RPL27, RPL37A, RPL37, RPS7, RPS8, RPS15A, RPS16, RPS14, RPS23, RPS18, RPS29, RPS13, RPS11, RPL7A, RPS4X, RPL23A, RPS6, RPL23, RPS15, RPS24, RPS25, RPS26, RPS28, FAU, RPL30, RPL39, RPL31, RPL10A, RPL32, RPL11, RPL8, RPL41, RPS27A, UBA52, RPL38, RPS21, RACK1, EEF1A1, RPL24, RPL36A, RPL19, RPL18A, RPL6, RPL18, RPL10L, RPL36 [PDB; PDB:9b0n, PDB:9b0o]
RPLP0, RPS17, RPSA, EEF2, RPS2, RPL35A, RPL7, RPL17, RPS3, RPS12, RPL13, RPL12, RPL9, RPL22, RPL4, RPS19, RPL3, RPL13A, RPS27, RPL35, RPL27A, RPL5, RPL21, RPL28, RPS9, RPS5, RPS10, RPL29, RPL34, RPL14, RPS20, RPS3A, RPL26, RPL15, RPL27, RPL37A, RPL37, RPS7, RPS8, RPS15A, RPS16, RPS14, RPS23, RPS18, RPS29, RPS13, RPS11, RPL7A, RPS4X, RPL23A, RPS6, RPL23, RPS15, RPS24, RPS25, RPS26, RPS28, FAU, RPL30, RPL39, RPL31, RPL10A, RPL32, RPL11, RPL8, RPL41, RPS27A, UBA52, RPL38, RPS21, RACK1, RPL24, RPL36A, RPL19, RPL18A, RPL6, RPL18, SERBP1, RPL10L, PA2G4, RPL36 [PDB; PDB:8xsx]
A0A994J4A5, RPLP0, RPS17, RPSA, RPS2, RPL35A, RPL7, RPL17, RPS3, RPS12, RPL13, RPL12, RPL9, RPL4, RPS19, RPL3, RPL13A, RPS27, RPL35, RPL27A, RPL5, RPL21, RPL28, RPS9, RPS5, RPS10, RPL29, RPL34, RPL14, RPS20, RPS3A, RPL26, RPL15, RPL27, RPL37A, RPL37, RPS7, RPS8, RPS15A, RPS16, RPS14, RPS23, RPS18, RPS29, RPS13, RPS11, RPL7A, RPS4X, RPL23A, RPS6, RPL23, RPS15, RPS24, RPS25, RPS26, RPS28, FAU, RPL30, RPL39, RPL31, RPL10A, RPL32, RPL11, RPL8, RPL41, RPS27A, UBA52, RPL38, RPS21, RACK1, RPL36A, RPL19, RPL18A, RPL6, RPL18, Q7Z4W8, RPL10L, RPL36 [PDB; PDB:8ujk, PDB:8ujj, PDB:8uj9]
RPLP0, RPS17, RPSA, RPS2, RPL35A, RPL7, RPL17, RPS3, RPS12, RPL13, RPL10, RPL12, RPL9, RPL22, RPL4, RPS19, RPL3, RPL13A, RPS27, RPL35, RPL27A, RPL5, RPL21, RPL28, RPS9, RPS5, RPS10, RPL29, RPL34, RPL14, RPS20, RPS3A, RPL26, RPL15, RPL27, RPL37A, RPL37, RPS7, RPS8, RPS15A, RPS16, RPS14, RPS23, RPS18, RPS29, RPS13, RPS11, RPL7A, RPS4X, RPL23A, RPS6, RPL23, RPS15, RPS24, RPS25, RPS26, RPS28, FAU, RPL30, RPL39, RPL31, RPL10A, RPL32, RPL11, RPL8, RPL41, RPS27A, UBA52, RPL38, RPS21, RACK1, RPL24, RPL36A, RPL19, RPL18A, RPL6, RPL18, SERBP1, CCDC124, PA2G4, RPL36 [PDB; PDB:8k2c, PDB:8xsy]
RPLP1 x2, RPLP2 x2, RPLP0, RPS17, RPSA, EEF2, RPS2, RPL35A, RPL7, RPL17, RPS3, RPS12, RPL13, RPL12, RPL9, RPL22, RPL4, RPS19, RPL3, RPL13A, RPS27, RPL35, RPL27A, RPL5, RPL21, RPL28, RPS9, RPS5, RPS10, RPL29, RPL34, RPL14, RPS20, RPS3A, RPL26, RPL15, RPL27, RPL37A, RPL37, RPS7, RPS8, RPS15A, RPS16, RPS14, RPS23, RPS18, RPS29, RPS13, RPS11, RPL7A, RPS4X, RPL23A, RPS6, RPL23, RPS15, RPS24, RPS25, RPS26, RPS28, FAU, RPL30, RPL39, RPL31, RPL10A, RPL32, RPL11, RPL8, RPL41, RPS27A, UBA52, RPL38, RPS21, RACK1, RPL24, RPL36A, RPL19, RPL18A, RPL6, RPL18, SERBP1, RPL10L, RPL36 [PDB; PDB:4v6x]
Ribosome, cytoplasmic: RPLP1, RPLP2, RPLP0, RPS17, RPSA, RPS2, RPL35A, RPL7, RPL17, RPS4Y1, RPS3, RPS12, RPL13, RPL10, RPL12, RPL9, RPL22, RPL4, RPS19, RPL3, RPL13A, RPS27, RPL35, RPL27A, RPL5, RPL21, RPL28, RPS9, RPS5, RPS10, RPL29, RPL34, RPL14, RPS20, RPS3A, RPL26, RPL15, RPL27, RPL37A, RPL37, RPS7, RPS8, RPS15A, RPS16, RPS14, RPS23, RPS18, RPS29, RPS13, RPS11, RPL7A, RPS4X, RPL23A, RPS6, RPL23, RPS15, RPS24, RPS25, RPS26, RPS28, FAU, RPL30, RPL39, RPL31, RPL10A, RPL32, RPL11, RPL8, RPL41, RPS27A, UBA52, RPL38, RPS21, RPL24, RPL36A, RPL19, RPL18A, RPL6, RPL18, RPL36 [CORUM; PMID 14681386]
RPLP0, RPSA, EEF2, RPS2, RPL35A, RPL7, RPL17, RPS3, RPS12, RPL13, RPL12, RPL9, RPL22, RPL4, RPS19, RPL3, RPL13A, RPS27, RPL35, RPL27A, RPL5, RPL21, RPL28, RPS9, RPS5, RPS10, RPL29, RPL34, RPL14, RPS20, RPS3A, RPL26, RPL15, RPL27, RPL37A, RPL37, RPS7, RPS8, RPS15A, RPS16, RPS14, RPS23, RPS18, RPS29, RPS13, RPS11, RPL7A, RPS4X, RPL23A, RPS6, RPL23, RPS15, RPS24, RPS25, RPS26, RPS28, FAU, RPL30, RPL39, RPL31, RPL10A, RPL32, RPL11, RPL8, RPL41, RPS27A, UBA52, RPL38, RPS21, RACK1, RPL24, RPL36A, RPL19, RPL18A, RPL6, RPL18, SERBP1, RPL10L, PA2G4, RPL36 [PDB; PDB:9b0f, PDB:9b0r, PDB:9b0h, PDB:9b0p]
Ribosome, cytoplasmic: RPLP1, RPLP2, RPLP0, RPS17, RPSA, RPS2, RPL35A, RPL7, RPL17, RPS4Y1, RPS3, RPS12, RPL13, RPL10, RPL12, RPL9, RPL22, RPL4, RPS19, RPL3, RPL13A, RPS27, RPL35, RPL27A, RPL5, RPL21, RPL28, RPS9, RPS5, RPS10, RPL29, RPL34, RPL14, RPS20, RPS3A, RPL26, RPL15, RPL27, RPL37A, RPL37, RPS7, RPS8, RPS15A, RPS16, RPS14, RPS23, RPS18, RPS29, RPS13, RPS11, RPL7A, RPS4X, RPL23A, RPS6, RPL23, RPS15, RPS24, RPS25, RPS26, RPS28, FAU, RPL30, RPL39, RPL31, RPL10A, RPL32, RPL11, RPL8, RPL41, RPS27A, UBA52, RPL38, RPS21, RPL24, RPL36A, RPL19, RPL18A, RPL6, RPL18, RPS4Y2, RPL36 [Compleat; PMID 14681386]
RPS17, RPSA, RPS2, RPL35A, RPL7, RPL17, RPS3, RPS12, RPL13, RPL9, RPL22, RPL4, RPS19, RPL3, RPL13A, RPS27, RPL35, RPL27A, RPL5, RPL21, RPL28, RPS9, RPS5, RPS10, RPL29, RPL34, RPL14, RPS20, RPS3A, RPL26, RPL15, RPL27, RPL37A, RPL37, RPS7, RPS8, RPS15A, RPS16, RPS14, RPS23, RPS18, RPS29, RPS13, RPS11, RPL7A, RPS4X, RPL23A, RPS6, RPL23, RPS15, RPS24, RPS25, RPS26, RPS28, FAU, RPL30, RPL39, RPL31, RPL32, RPL11, RPL8, RPL41, RPS27A, UBA52, RPL38, RPS21, RACK1, RPL24, RPL36A, RPL19, RPL18A, RPL6, EXOSC9, RPL18, EXOSC2, EXOSC7, SKIC2, EXOSC6 x2, DIS3L, EXOSC8, RPL10L, EXOSC4, EXOSC5, EXOSC1, RPL36, HBS1L [PDB; PDB:9g8m]
80S_cytosolic_ribosome: CHEBI:33699, RPLP1, RPLP2, RPLP0, RPS17, RPSA, RPS2, RPL35A, RPL7, RPL17, RPS4Y1, RPS3, RPS12, RPL13, RPL10, RPL12, RPL9, RPL22, RPL4, RPS19, RPL3, RPL13A, RPS27, RPL35, RPL27A, RPL5, RPL21, RPL28, RPS9, RPS5, RPS10, RPL29, RPL34, RPL14, RPS20, RPS3A, RPL26, RPL15, RPL27, RPL37A, RPL37, RPS7, RPS8, RPS15A, RPS16, RPS14, RPS23, RPS18, RPS29, RPS13, RPS11, RPL7A, RPS4X, RPL23A, RPS6, RPL23, RPS15, RPS24, RPS25, RPS26, RPS28, FAU, RPL30, RPL39, RPL31, RPL10A, RPL32, RPL11, RPL8, RPL41, RPS27A, UBA52, RPL38, RPS21, RPL24, RPL36A, RPL19, RPL18A, RPL6, RPL18, RPL22L1, RPS27L, RPS4Y2, RPL3L, RPL36AL, RPL39L, RPL10L, RPL26L1, RPL36 [SIGNOR]
EDF1, RPLP0 x2, RPS17 x2, RPSA x2, EEF2, RPS2 x2, RPL35A x2, RPL7 x2, RPL17 x2, RPS3 x2, RPS12 x2, RPL13 x2, RPL12 x2, RPL9 x2, RPL22 x2, RPL4 x2, RPS19 x2, RPL3 x2, RPL13A x2, RPS27 x2, RPL35 x2, RPL27A x2, RPL5 x2, RPL21 x2, RPL28 x2, RPS9 x2, RPS5 x2, RPS10 x2, RPL29 x2, RPL34 x2, RPL14 x2, RPS20 x2, RPS3A x2, RPL26 x2, RPL15 x2, RPL27 x2, RPL37A x2, RPL37 x2, RPS7 x2, RPS8 x2, RPS15A x2, RPS16 x2, RPS14 x2, RPS23 x2, RPS18 x2, RPS29 x2, RPS13 x2, RPS11 x2, RPL7A x2, RPS4X x2, RPL23A x2, RPS6 x2, RPL23 x2, RPS15 x2, RPS24 x2, RPS25 x2, RPS26 x2, RPS28 x2, FAU x2, RPL30 x2, RPL39 x2, RPL31 x2, RPL10A x2, RPL32 x2, RPL11 x2, RPL8 x2, RPL41 x2, RPS27A x2, UBA52 x2, RPL38 x2, RPS21 x2, RACK1 x2, RPL24, RPL36A x2, RPL19 x2, RPL18A x2, RPL6 x2, RPL18 x2, EEF1A1P5, RPL10L x2, RPL36 x2 [PDB; PDB:9b0s]
EDF1 x2, RPLP0 x2, RPS17 x2, RPSA x2, EEF2 x2, RPS2 x2, RPL35A x2, RPL7 x2, RPL17 x2, RPS3 x2, RPS12 x2, RPL13 x2, RPL12 x2, RPL9 x2, RPL22 x2, RPL4 x2, RPS19 x2, RPL3 x2, RPL13A x2, RPS27 x2, RPL35 x2, RPL27A x2, RPL5 x2, RPL21 x2, RPL28 x2, RPS9 x2, RPS5 x2, RPS10 x2, RPL29 x2, RPL34 x2, RPL14 x2, RPS20 x2, RPS3A x2, RPL26 x2, RPL15 x2, RPL27 x2, RPL37A x2, RPL37 x2, RPS7 x2, RPS8 x2, RPS15A x2, RPS16 x2, RPS14 x2, RPS23 x2, RPS18 x2, RPS29 x2, RPS13 x2, RPS11 x2, RPL7A x2, RPS4X x2, RPL23A x2, RPS6 x2, RPL23 x2, RPS15 x2, RPS24 x2, RPS25 x2, RPS26 x2, RPS28 x2, FAU x2, RPL30 x2, RPL39 x2, RPL31 x2, RPL10A x2, RPL32 x2, RPL11 x2, RPL8 x2, RPL41 x2, RPS27A x2, UBA52 x2, RPL38 x2, RPS21 x2, RACK1 x2, RPL24 x2, RPL36A x2, RPL19 x2, RPL18A x2, RPL6 x2, RPL18 x2, RPL10L x2, RPL36 x2 [PDB; PDB:9b0q, PDB:9b0w]